# ATP:nucleoside-phosphate phosphotransferase
KEGG reaction R00334

[Equation]
ATP + Nucleoside phosphate <=> ADP + NDP

[Compounds]
ATP (C00002, C10H16N5O13P3)
ADP (C00008, C10H15N5O10P2)
NDP (C00454, C5H11O10P2R)
Nucleoside phosphate (C01329, C5H10O7PR)

[Substrate-product pairs]
ATP / ADP (RC00002)
NDP / Nucleoside phosphate (RC00002)

[Enzymes]
nucleoside-phosphate kinase (EC 2.7.4.4)

[Comment]
general reaction

[Cross-references]
RHEA: 24039
